MNXR143030: Metanephrine exchange

Reaction: (R)-metanephrine [side 1] = (R)-metanephrine [side 2]
Mass and charge balanced. Transport between compartments.
Compounds:
- (R)-metanephrine (MNXM734904; chebi:189646), C10H16NO3, charge 1, SMILES C[NH2+]C[C@H](O)C1=CC(OC)=C(O)C=C1

The same reaction in each source database:
- BiGG EX_mepi_e (Metanephrine exchange): Metanephrine [model boundary] = Metanephrine [extracellular]
- BiGG MEPIt (Transport of Metanephrine): Metanephrine [cytosol] = Metanephrine [extracellular]
- VMH MEPIt: Metanephrine [extracellular] => Metanephrine [cytosol]
